UMP biosynthesis via de novo pathway in Rhizobium etli (strain ATCC 51251 / DSM 11541 / JCM 21823 / NBRC 15573 / CFN 42)

Class: Pyrimidine metabolism

Sub-pathway: (S)-dihydroorotate from bicarbonate
Step 2 of 3: Aspartate carbamoyltransferase catalytic subunit, gene pyrB (RHE_CH01642), UniProt Q2K9P5, EC 2.1.3.2
  carbamoyl phosphate + L-aspartate = N-carbamoyl-L-aspartate + phosphate + H(+) [RHEA:20013]
  Function: Catalyzes the condensation of carbamoyl phosphate and aspartate to form carbamoyl aspartate and inorganic phosphate, the committed step in the de novo pyrimidine nucleotide biosynthesis pathway.
  Evidence for the pathway: by sequence model
Step 3 of 3: Dihydroorotase, gene pyrC (RHE_CH00469), UniProt Q2KCZ6, EC 3.5.2.3
  (S)-dihydroorotate + H2O = N-carbamoyl-L-aspartate + H(+) [RHEA:24296]
  Cofactors: Zn(2+)
  Evidence for the pathway: by sequence model

Sub-pathway: orotate from (S)-dihydroorotate (quinone route)
Step 1 of 1: Dihydroorotate dehydrogenase (quinone), gene pyrD (RHE_CH00540), UniProt Q2KCS8, EC 1.3.5.2
  (S)-dihydroorotate + a quinone = orotate + a quinol [RHEA:30187]
  Cofactors: FMN
  Location: Cell membrane; Peripheral membrane protein
  Function: Catalyzes the conversion of dihydroorotate to orotate with quinone as electron acceptor.
  Evidence for the pathway: by sequence model

Sub-pathway: UMP from orotate
Step 1 of 2: Orotate phosphoribosyltransferase, gene pyrE (RHE_CH00474), UniProt Q2KCZ1, EC 2.4.2.10
  orotidine 5'-phosphate + diphosphate = orotate + 5-phospho-alpha-D-ribose 1-diphosphate [RHEA:10380]
  Cofactors: Mg(2+)
  Evidence for the pathway: by sequence model
Step 2 of 2: Orotidine 5'-phosphate decarboxylase, gene pyrF (RHE_CH00314), UniProt Q2KDF0, EC 4.1.1.23
  orotidine 5'-phosphate + H(+) = UMP + CO2 [RHEA:11596]
  Function: Catalyzes the decarboxylation of orotidine 5'-monophosphate (OMP) to uridine 5'-monophosphate (UMP).
  Evidence for the pathway: by sequence model
